Reaction catalysed:
- an alpha-D-Man-(1->3)-[alpha-D-Man-(1->6)]-beta-D-Man-(1->4)-beta-D-GlcNAc-(1->4)-alpha-D-GlcNAc-diphospho-di-trans,poly-cis-dolichol + 2 GDP-alpha-D-mannose = an alpha-D-Man-(1->2)-alpha-D-Man-(1->2)-alpha-D-Man-(1->3)-[alpha-D-Man-(1->6)]-beta-D-Man-(1->4)-beta-D-GlcNAc-(1->4)-alpha-D-GlcNAc-diphospho-di-trans,poly-cis-dolichol + 2 GDP + 2 H(+)
Rhea reactions: an alpha-D-Man-(1->3)-[alpha-D-Man-(1->6)]-beta-D-Man-(1->4)-beta-D-GlcNAc-(1->4)-alpha-D-GlcNAc-diphospho-di-trans,poly-cis-dolichol + 2 GDP-alpha-D-mannose = an alpha-D-Man-(1->2)-alpha-D-Man-(1->2)-alpha-D-Man-(1->3)-[alpha-D-Man-(1->6)]-beta-D-Man-(1->4)-beta-D-GlcNAc-(1->4)-alpha-D-GlcNAc-diphospho-di-trans,poly-cis-dolichol + 2 GDP + 2 H(+) (RHEA:29523)
Pathways recorded on its proteins:
- Protein modification; protein glycosylation (18)

Swiss-Prot proteins (18 in 18 organisms):
- Arabidopsis thaliana (Mouse-ear cress): ALG11 (Q9XEE9)
- Caenorhabditis elegans: algn-11 (P53993)
- Candida albicans (strain SC5314 / ATCC MYA-2876) (Yeast): ALG11 (Q59S72)
- Candida glabrata (strain ATCC 2001 / BCRC 20586 / JCM 3761 / NBRC 0622 / NRRL Y-65 / CBS 138) (Yeast) (Nakaseomyces glabratus): ALG11 (Q6FWD1)
- Danio rerio (Zebrafish) (Brachydanio rerio): alg11 (Q7ZW24)
- Debaryomyces hansenii (strain ATCC 36239 / CBS 767 / BCRC 21394 / JCM 1990 / NBRC 0083 / IGC 2968) (Yeast) (Torulaspora hansenii): ALG11 (Q6BVB2)
- Dictyostelium discoideum (Social amoeba): alg11 (Q54DM9)
- Eremothecium gossypii (strain ATCC 10895 / CBS 109.51 / FGSC 9923 / NRRL Y-1056) (Yeast) (Ashbya gossypii): ALG11 (Q75B12)
- Homo sapiens (Human): ALG11 (Q2TAA5)
- Kluyveromyces lactis (strain ATCC 8585 / CBS 2359 / DSM 70799 / NBRC 1267 / NRRL Y-1140 / WM37) (Yeast) (Candida sphaerica): ALG11 (Q6CLD6)
- Mus musculus (Mouse): Alg11 (Q3TZM9)
- Neurospora crassa (strain ATCC 24698 / 74-OR23-1A / CBS 708.71 / DSM 1257 / FGSC 987): alg-11 (Q8X092)
- Pongo abelii (Sumatran orangutan) (Pongo pygmaeus abelii): ALG11 (Q5R7Z6)
- Saccharomyces cerevisiae (strain ATCC 204508 / S288c) (Baker's yeast): ALG11 (P53954)
- Schizosaccharomyces pombe (strain 972 / ATCC 24843) (Fission yeast): alg11 (O74878)
- Xenopus laevis (African clawed frog): alg11 (Q08B22)
- Xenopus tropicalis (Western clawed frog) (Silurana tropicalis): alg11 (Q6P312)
- Yarrowia lipolytica (strain CLIB 122 / E 150) (Yeast) (Candida lipolytica): ALG11 (Q6C9T3)

This is EC 2.4.1.131, GDP-Man:Man3GlcNAc2-PP-dolichol alpha-1,2-mannosyltransferase.
Class: Transferases (EC 2.-.-.-) > Glycosyltransferases (EC 2.4.-.-) > Hexosyltransferases (EC 2.4.1.-)
Comments:
- The biosynthesis of asparagine-linked glycoproteins (N-linked protein glycosylation) utilizes a dolichyl diphosphate-linked glycosyl donor, which is assembled by the series of membrane-bound glycosyltransferases that comprise the dolichol pathway.
- ALG11 mannosyltransferase from Saccharomyces cerevisiae carries out two sequential steps in the formation of the lipid-linked core oligosaccharide, adding two mannose residues in alpha(1->2) linkages to the nascent oligosaccharide.
- Formerly EC 2.4.1.n4.
